In silico strategy to identify putative genes/proteins modulated by Rsv and Doxo with therapeutic potential for breast cancer
Cellular Mechanisms Triggered by the Cotreatment of Resveratrol and Doxorubicin in Breast Cancer: A Translational In Vitro–In Silico Model. José Eduardo Vargas, et al. Oxid Med Cell Longev. 2020;2020:5432651. PMC7654215, F1

In silico strategy to identify putative genes/proteins modulated by Rsv and Doxo with therapeutic potential for breast cancer. This workflow shows the logical steps of the in silico analyses. On the top is shown an overview of the in vitro step, which involves a set of acute and long-term analyses after the treatment of MCF7 breast cancer cells with Rsv and Doxo (details are shown in ). A translational strategy was performed to predict the putative genes and mechanisms modulated by Rsv and Doxo. To this, constitutive gene expression of MCF7 and metadata of breast cancer were used to predict interactomic networks. Topological analyses were prospected to predict hub-bottleneck (H-B) nodes and biological function associated. Gene expression, KM survival, and additional pathway analyses of these H-B nodes were also performed. Black boxes correspond to databases, algorithms, or metasearch software used.
